MNXR158060: 3-hydroxacyl-CoA dehydrogenase (22:5 3-hydroxy-(7Z,10Z,13Z,16Z,19Z))

Reaction: 3-hydroxy-(7Z,10Z,13Z,16Z,19Z)-docosapentaenoyl-CoA (MNXM1091769) + NAD(+) (MNXM8) = 3-oxo-(7Z,10Z,13Z,16Z,19Z)-docosapentaenoyl-CoA (MNXM1091866) + NADH (MNXM10)
Not balanced or not checked.
Compounds:
- 3-hydroxy-(7Z,10Z,13Z,16Z,19Z)-docosapentaenoyl-CoA (MNXM1091769; biggM:3hdcos710131619coa)
- NAD(+) (MNXM8; chebi:57540), C21H26N7O14P2, charge -1, SMILES NC(=O)C1=CC=C[N+]([C@@H]2O[C@H](COP(=O)([O-])OP(=O)([O-])OC[C@H]3O[C@@H](N4C=NC5=C4N=CN=C5N)[C@H](O)[C@@H]3O)[C@@H](O)[C@H]2O)=C1
- 3-oxo-(7Z,10Z,13Z,16Z,19Z)-docosapentaenoyl-CoA (MNXM1091866; biggM:3odcos710131619coa)
- NADH (MNXM10; chebi:57945), C21H27N7O14P2, charge -2, SMILES NC(=O)C1=CN([C@@H]2O[C@H](COP(=O)([O-])OP(=O)([O-])OC[C@H]3O[C@@H](N4C=NC5=C4N=CN=C5N)[C@H](O)[C@@H]3O)[C@@H](O)[C@H]2O)C=CC1

The same reaction in each source database:
- BiGG HADH225_3H7Z10Z13Z16Z19Z_x (3-hydroxacyl-CoA dehydrogenase (22:5 3-hydroxy-(7Z,10Z,13Z,16Z,19Z))): H+ + Nicotinamide adenine dinucleotide - reduced + 3-oxo-(7Z,10Z,13Z,16Z,19Z)-docosapentaenoyl-CoA = Nicotinamide adenine dinucleotide + 3-hydroxy-(7Z,10Z,13Z,16Z,19Z)-docosapentaenoyl-CoA
